Protein phosphatase 4 complex
Homo sapiens, CORUM

Protein phosphatase 4 (PPP4) is a protein serine/threonine phosphatase that has been implicated in microtubule organization at centrosomes.

Synonyms: PPP4; PPP4c
Functions: microtubule cytoskeleton organization; centrosome; protein dephosphorylation
Purification: cosedimentation in solution
Reference: PMID 10769191

Subunits (2):
- PPP4C (protein phosphatase 4 catalytic subunit): Serine/threonine-protein phosphatase 4 catalytic subunit
- PPP4R2 (protein phosphatase 4 regulatory subunit 2): Serine/threonine-protein phosphatase 4 regulatory subunit 2
